# GLYCTK
Type: protein
Organism: Homo sapiens
Identifier: Q8IVS8
Protein name: Glycerate kinase

Targets:
1. GLYCTK up-regulates the quantity of 3-phosphonato-D-glycerate(3-) (small molecule) by chemical modification. PMID 40467571
2. GLYCTK down-regulates the quantity of D-glycerate (small molecule) by chemical modification. PMID 40467571